MNXR162861: Triacylglycerol acylhydrolase (14:0/20:5(5Z,8Z,11Z,14Z,17Z)/16:0)

Reaction: hexadecanoate (MNXM108) + 1,2-Diacyl-sn-glycerol(14:0/20:5(5Z,8Z,11Z,14Z,17Z)) (MNXM1091508) = Triacylglycerol (14:0/20:5(5Z,8Z,11Z,14Z,17Z)/16:0) (MNXM1094163) + H2O (WATER)
Not balanced or not checked.
Compounds:
- hexadecanoate (MNXM108; chebi:7896), C16H31O2, charge -1, SMILES CCCCCCCCCCCCCCCC(=O)[O-]
- 1,2-Diacyl-sn-glycerol(14:0/20:5(5Z,8Z,11Z,14Z,17Z)) (MNXM1091508; biggM:12dgr140205n3)
- Triacylglycerol (14:0/20:5(5Z,8Z,11Z,14Z,17Z)/16:0) (MNXM1094163; biggM:tag140205n3160)
- H2O (WATER; mnx:WATER), H2O, charge 0, SMILES [H]O[H]

The same reaction in each source database:
- BiGG TAGAH_MYRS_EPA_PALM_c (Triacylglycerol acylhydrolase (14:0/20:5(5Z,8Z,11Z,14Z,17Z)/16:0)): H+ + Hexadecanoate (n-C16:0) + 1,2-Diacyl-sn-glycerol(14:0/20:5(5Z,8Z,11Z,14Z,17Z)) = H2O H2O + Triacylglycerol (14:0/20:5(5Z,8Z,11Z,14Z,17Z)/16:0)
